MASP1 (Homo sapiens): relations recorded in Comparative Toxicogenomics Database

MASP1 is affected by 3,3',4,4',5-pentachlorobiphenyl [PMID 23146750]; 5-aza-2'-deoxycytidine [PMID 19194470]; Aflatoxin B2 alpha [PMID 30157460]; Butylparaben [PMID 17121429]; Licochalcone B [PMID 33647349]; Resveratrol [PMID 23557933]; Zinc deficiency [PMID 18356318]; acrylamide [PMID 32763439]; aflatoxin B1 [PMID 22100608, 27153756, 33354967]; amiodarone [PMID 19774075]; benzo[a]pyrene [PMID 19770486, 22610609, 27901495, 30157460, 32234424]; birabresib [PMID 35486664]; chromium(6+) [PMID 28596144]; cyclosporin A [PMID 20106945]; doxorubicin [PMID 29803840, 36227756]; fonofos [PMID 22847954]; fragrance [PMID 24768652]; lead(0) [PMID 19921347]; manganese(II) chloride [PMID 27913844]; methylparaben [PMID 17121429]; niclosamide [PMID 36318118]; paracetamol [PMID 21420995, 29067470]; parathion [PMID 22847954]; sodium arsenite [PMID 29301061, 29361514, 37682722]; terbufos [PMID 22847954].
MASP1 is affected by triclosan [PMID 30510588]; valproic acid [PMID 25979313, 29154799].